Enzyme: nucleoside phosphoacylhydrolase
EC 3.6.1.24
Class: Hydrolases > Acting on acid anhydrides > In phosphorus-containing anhydrides
Systematic name: nucleoside-5'-phosphoacylate acylhydrolase

Reaction
Hydrolyses mixed phospho-anhydride bonds

Comment
Attacks ribonucleoside 5'-nitrophenylphosphates, but is inactive against phosphodiesters.

History
EC 3.6.1.24 created 1972

References
Spahr PF and Gesteland RF. Purification and properties of a new enzyme from Escherichia coli: nucleoside phosphocyl hydrolase. Eur J Biochem 12:270-84 (1970) PMID:4318904
